BCL11B: pathway-derived functional interactions
Reactome functional interaction network. Organism: Homo sapiens.

BCL11B is functionally linked, without direction, to [same complex, shared input] ACTL6B, ARID1A, ARID1B, DPF1, DPF2, DPF3, PHF10, SMARCA2, SMARCB1, SMARCC1, SMARCC2, SMARCD1, SMARCE1, SS18L1.
BCL11B is functionally linked, without direction, to [same complex] ACTB, ACTL6A, BCL7A, BCL7B, BCL7C, SMARCA4, SMARCD3, SS18.